Organism: Shigella boydii serotype 18 (strain CDC 3083-94 / BS512)

Regulator: HTH-type transcriptional repressor PurR, gene purR (SbBS512_E1857), UniProt B2U2G3
  Function: Is the main repressor of the genes involved in the de novo synthesis of purine nucleotides, regulating purB, purC, purEK, purF, purHD, purL, purMN and guaBA expression. PurR is allosterically activated to bind its cognate DNA by binding the purine corepressors, hypoxanthine or guanine, thereby effecting transcription repression.

Pathway: purine nucleotide biosynthesis (purine metabolism) in Shigella boydii serotype 18 (strain CDC 3083-94 / BS512).
